3-N-1(spermine)-7, 24-dihydroxy-5-cholestane 24-sulfate
Rattus norvegicus, Comparative Toxicogenomics Database, MeSH C441128

3-N-1(spermine)-7, 24-dihydroxy-5-cholestane 24-sulfate affects the expression of protein:
- Fos (PMID 12086938)

3-N-1(spermine)-7, 24-dihydroxy-5-cholestane 24-sulfate results in increased phosphorylation of protein:
- Stat3 (PMID 20075852)

Interactions in context:
- [3-N-1(spermine)-7, 24-dihydroxy-5-cholestane 24-sulfate co-treated with INS protein] results in increased phosphorylation of STAT3 protein (PMID 20075852)
- 3-N-1(spermine)-7, 24-dihydroxy-5-cholestane 24-sulfate promotes the reaction [INS protein results in increased phosphorylation of INSR protein] (PMID 20075852)

Effects on cell and tissue processes:
- 3-N-1(spermine)-7, 24-dihydroxy-5-cholestane 24-sulfate results in decreased adult feeding behavior (PMID 20478327)
